KRT8 (Homo sapiens): relations recorded in PhosphoSitePlus

KRT8 has its phosphorylation controlled by AKT1 [PMID 9054461, 9524113, 10623656, 15368451, 16343483, 16554440 and 23 more]; AURKB [PMID 20860994, 22267324]; CDK1 [PMID 9054461, 9524113, 10623656, 15368451, 16343483, 16554440 and 23 more]; MAP2K1 [PMID 9211903, 10623656, 11781324, 11788583, 15368451, 15707998 and 24 more]; MAP2K2 [PMID 9211903, 10623656, 11781324, 11788583, 15368451, 15707998 and 24 more]; MAPK1 [PMID 9054461, 9524113, 10623656, 15368451, 16343483, 16554440 and 23 more]; MAPK14 [PMID 9211903, 10362538, 10623656, 11781324, 11788583, 15368451 and 25 more]; MAPK3 [PMID 9054461, 9524113, 10623656, 15368451, 16343483, 16554440 and 23 more]; MAPK8 [PMID 9054461, 9211903, 9524113, 10623656, 11781324, 11788583 and 39 more]; PRKCD [PMID 9211903, 10623656, 11781324, 11788583, 15368451, 15707998 and 24 more].